Pathway: polypeptide chain elongation
Organism: Streptococcus pneumoniae (strain Taiwan19F-14)

Class: Protein biosynthesis

Member: Elongation factor P, gene efp (SPT_0470), UniProt C1CPU3
  Location: Cytoplasm
  Function: Involved in peptide bond synthesis. Stimulates efficient translation and peptide-bond synthesis on native or reconstituted 70S ribosomes in vitro. Probably functions indirectly by altering the affinity of the ribosome for aminoacyl-tRNA, thus increasing their reactivity as acceptors for peptidyl transferase.
  Evidence for the pathway: by sequence model
